Organism: Pseudomonas aeruginosa PAO1
Source: PAMDB

Proteins:
1-deoxy-D-xylulose-5-phosphate synthase (dxs, PA4044); Erythronate-4-phosphate dehydrogenase (pdxB, PA1375); Pyridoxine/pyridoxamine 5'-phosphate oxidase (pdxH, PA1049)

Metabolites:
Hydrogen ion; Water; NADH; NAD+; Oxygen; phosphate; Carbon dioxide; Hydrogen peroxide; pyruvate; alpha-Ketoglutarate; L-glutamate; D-erythrose 4-phosphate; erythronate-4-phosphate; D-glyceraldehyde 3-phosphate; 1-deoxy-D-xylulose 5-phosphate; pyridoxine 5'-phosphate; pyridoxal 5'-phosphate; 2-oxo-3-hydroxy-4-phosphobutanoate; 3-amino-1-hydroxyacetone 1-phosphate; 4-phospho-hydroxy-L-threonine; (2S)-2-amino-3-oxo-4-phosphonooxybutanoate

Pathway: pyridoxal 5'-phosphate biosynthesis I (PYRIDOXSYN-PWY)